MNXR96744: Citrate transport in via Ca complex

Reaction: PMF [side 1] + citrate [side 1] + Ca(2+) [side 1] = PMF [side 2] + citrate [side 2] + Ca(2+) [side 2]
Mass and charge balanced. Transport between compartments.
Compounds:
- PMF (MNXM01; mnx:PMF), H, charge 1, SMILES [H+]
- citrate (MNXM1107752; chebi:16947), C6H5O7, charge -3, SMILES O=C([O-])CC(O)(CC(=O)[O-])C(=O)[O-]
- Ca(2+) (MNXM128; chebi:29108), Ca, charge 2, SMILES [Ca+2]

The same reaction in each source database:
- BiGG CITt14 (Citrate transport in via Ca complex): Calcium [cytosol] + Citrate [cytosol] + H+ [cytosol] = Calcium [extracellular] + Citrate [extracellular] + H+ [extracellular]
- ModelSEED rxn05213 (citrate-Ca2+:H+ symporter; CITt14; citrate transport in via Ca complex): Ca2+ [outside] + H+ [outside] + Citrate [outside] = Ca2+ [inside] + H+ [inside] + Citrate [inside]
- VMH CITCAt: h [extracellular] + calcium(2+) [extracellular] + Citrate [extracellular] => h [cytosol] + Citrate [cytosol] + calcium(2+) [cytosol]
- VMH CITCAti: h [extracellular] + calcium(2+) [extracellular] + Citrate [extracellular] => h [cytosol] + Citrate [cytosol] + calcium(2+) [cytosol]
- VMH CITCAtpp: h [periplasm] + calcium(2+) [periplasm] + Citrate [periplasm] => h [cytosol] + Citrate [cytosol] + calcium(2+) [cytosol]
